Acetylcholine (cpd01367) in ModelSEED biochemistry

formula C7H16NO2, charge 1, mass 146.0; SMILES CC(=O)OCC[N+](C)(C)C; InChIKey OIPILFWXSMYKGL-UHFFFAOYSA-N

Synonyms: 2-acetyloxy-N,N,N-trimethylethanaminium; O-acetylcholine; ACh; Ach; Azetylcholin; O-Acetylcholine; choline acetate

KEGG C01996; MetaCyc ACETYLCHOLINE; ChEBI 15355; BiGG ach

Formed in:
- Acetyl-CoA + Choline <=> CoA + Acetylcholine (rxn00753, EC 2.3.1.6)
- Acetylcholine [outside] <=> Acetylcholine [inside] (rxn19035)
Consumed in:
- H2O + Acetylcholine => Acetate + H+ + Choline (rxn00754, EC 3.1.1.7, 3.1.1.8)